3 beta-hydroxysteroid dehydrogenase type 7 (gene HSD3B7, UniProt Q9H2F3, HMDBP04980, locus 16p11.2); also called 3 beta-hydroxysteroid dehydrogenase type VII, 3-beta-HSD VII, 3-beta-hydroxy-Delta(5)-C27 steroid oxidoreductase, C(27) 3-beta-HSD, Cholest-5-ene-3-beta,7-alpha-diol 3-beta-dehydrogenase

Organism: Homo sapiens
EC: 1.1.1.-, 1.1.1.181
Location: Endoplasmic reticulum membrane; Multi-pass membrane protein
General function: Involved in 3-beta-hydroxy-delta5-steroid dehydrogenase activity
Specific function: The 3-beta-HSD enzymatic system plays a crucial role in the biosynthesis of all classes of hormonal steroids. HSD VII is active against four 7-alpha-hydroxylated sterols. Does not metabolize several different C(19/21) steroids as substrates. Involved in bile acid synthesis.
Domains: 3Beta_HSD (PF01073)

Reactions
3-beta-hydroxy-Delta(5)-steroid + NAD = 3-oxo-Delta(5)-steroid + NADH (experimental data)
reaction R04263 (experimental data)
reaction R08721 (experimental data)
reaction R08723 (experimental data)
reaction R08724 (experimental data)
reaction R08728 (experimental data)

Associated metabolites
NAD; NADH; Campest-4-en-3-one; 7 alpha,24-Dihydroxy-4-cholesten-3-one; 7 alpha,26-Dihydroxy-4-cholesten-3-one; Cholest-5-ene-3-beta,7-alpha-diol; 7a-Hydroxy-cholestene-3-one; 7alpha-Hydroxycholesterol; Hydrogen Ion; (24S)-7alpha,24-Dihydroxycholesterol; 7-a,25-Dihydroxycholesterol; 7alpha,25-Dihydroxy-4-cholesten-3-one; 7-a,27-Dihydroxycholesterol; 3beta,7alpha-Dihydroxy-5-cholestenoate; 7alpha-Hydroxy-3-oxo-4-cholestenoate; Bile acid

Pathways
27-Hydroxylase Deficiency (SMP00720); Cerebrotendinous Xanthomatosis (CTX) (SMP00315); Congenital Bile Acid Synthesis Defect Type II (SMP00314); Congenital Bile Acid Synthesis Defect Type III (SMP00318); Familial Hypercholanemia (FHCA) (SMP00317); Primary bile acid biosynthesis (map00120); Primary bile acid biosynthesis (map00120); steroid biosynthesis; Zellweger Syndrome (SMP00316)

Gene Ontology
Biological process: bile acid biosynthetic process; regulation of cell growth
Cellular component: endoplasmic reticulum membrane; integral to membrane
Function: 3-beta-hydroxy-delta5-steroid dehydrogenase activity; steroid dehydrogenase activity; catalytic activity; binding; oxidoreductase activity; steroid dehydrogenase activity, acting on the ch-oh group of donors, nad or nadp as acceptor
Molecular function: cholest-5-ene-3-beta,7-alpha-diol 3-beta-dehydrogenase activity; nucleotide binding; 3-beta-hydroxy-delta5-steroid dehydrogenase activity
Process: metabolic process; primary metabolic process; lipid metabolic process; steroid biosynthetic process; steroid metabolic process

References
PMID 15489334, PMID 11067870, PMID 12679481